MNXR198568: 3-hydroxyisobutyryl-CoA hydrolase

Reaction: (S)-3-hydroxy-2-methylpropanoate + H(+) + CoA = (S)-3-hydroxyisobutanoyl-CoA + H2O
Mass and charge balanced.
Compounds:
- (S)-3-hydroxy-2-methylpropanoate (MNXM1105921; chebi:62638), C4H7O3, charge -1, SMILES C[C@@H](CO)C(=O)[O-]
- H(+) (MNXM1; mnx:PROTON), H, charge 1, SMILES [H+]
- CoA (MNXM727276; chebi:57287), C21H32N7O16P3S, charge -4, SMILES CC(C)(COP(=O)([O-])OP(=O)([O-])OC[C@H]1O[C@@H](N2C=NC3=C2N=CN=C3N)[C@H](O)[C@@H]1OP(=O)([O-])[O-])[C@@H](O)C(=O)NCCC(=O)NCCS
- (S)-3-hydroxyisobutanoyl-CoA (MNXM1364136; chebi:62611), C25H38N7O18P3S, charge -4, SMILES C[C@@H](CO)C(=O)SCCNC(=O)CCNC(=O)[C@H](O)C(C)(C)COP(=O)([O-])OP(=O)([O-])OC[C@H]1O[C@@H](N2C=NC3=C2N=CN=C3N)[C@H](O)[C@@H]1OP(=O)([O-])[O-]
- H2O (WATER; mnx:WATER), H2O, charge 0, SMILES [H]O[H]
EC numbers: 3.1.2.4 (3-hydroxyisobutyryl-CoA hydrolase)

The same reaction in each source database:
- BiGG 3HBCOAHL (3-hydroxyisobutyryl-CoA hydrolase): Coenzyme A + H+ + 3-Hydroxy-2-methylpropanoate = H2O H2O + (S)-3-Hydroxyisobutyryl-CoA
- BiGG 3HBCOAHLm (3-hydroxyisobutyryl-CoA hydrolase, mitochondrial): Coenzyme A + H+ + 3-Hydroxy-2-methylpropanoate = H2O H2O + (S)-3-Hydroxyisobutyryl-CoA
- KEGG R05064 ((S)-3-hydroxyisobutyryl-CoA hydrolase): (S)-3-Hydroxyisobutyryl-CoA + H2O <=> CoA + (S)-3-Hydroxyisobutyrate
- MetaCyc 3-HYDROXYISOBUTYRYL-COA-HYDROLASE-RXN (3-hydroxy-2-methylpropanoyl-CoA hydrolase): (S)-3-hydroxy-isobutanoyl-CoA + H2O => (S)-3-hydroxy-isobutanoate + H+ + coenzyme A
- Rhea 31251: (S)-3-hydroxyisobutanoyl-CoA + H2O = (S)-3-hydroxy-2-methylpropanoate + CoA + H(+)
- SABIO-RK 4692: H2O + (S)-3-Hydroxyisobutyryl-CoA = Coenzyme A + (S)-3-Hydroxyisobutyrate
- ModelSEED rxn17759 (3-hydroxyisobutyryl-CoA hydrolase; 3-HYDROXYISOBUTYRYL-COA-HYDROLASE-RXN.c; 3-hydroxy-2-methylpropanoyl-CoA hydrolase; 3-hydroxy-isobutyryl CoA hydrolase; HIB CoA deacylase): H2O + (S)-3-Hydroxy-2-methylpropionyl-CoA = CoA + H+ + (S)-3-Hydroxyisobutyric acid
- ModelSEED rxn27540 (3-hydroxyisobutyryl-CoA hydrolase; 3-HYDROXYISOBUTYRYL-COA-HYDROLASE-RXN.m; 3-hydroxy-2-methylpropanoyl-CoA hydrolase; 3-hydroxy-isobutyryl CoA hydrolase; HIB CoA deacylase): H2O + (S)-3-Hydroxy-2-methylpropionyl-CoA = CoA + H+ + (S)-3-Hydroxyisobutyric acid
- ModelSEED rxn27541 (3-hydroxyisobutyryl-CoA hydrolase; 3-HYDROXYISOBUTYRYL-COA-HYDROLASE-RXN.x; 3-hydroxy-2-methylpropanoyl-CoA hydrolase; 3-hydroxy-isobutyryl CoA hydrolase; HIB CoA deacylase): H2O + (S)-3-Hydroxy-2-methylpropionyl-CoA = CoA + H+ + (S)-3-Hydroxyisobutyric acid
- VMH 3HBCOAHL: Water + (S)-3-Hydroxyisobutyryl-CoA => h + Coenzyme A + 3-hydroxy-2-methylpropanoate
- VMH 3HBCOAHLm: Water + (S)-3-Hydroxyisobutyryl-CoA => h + Coenzyme A + 3-hydroxy-2-methylpropanoate
